Organism: Rattus norvegicus
Source: PhosphoSitePlus regulatory sites

Modified sites with a known effect (3):
- S535 phosphorylation: VDPEELDsRAGSPQL | process: translation, altered; cytoskeletal reorganization; signaling pathway regulation; translation, inhibited; cell growth, altered | PMID 15001529; 22231169
- S712 phosphorylation: LREAEEEsSDDD___ | domain W2 | function: molecular association, regulation | protein binding: eIF2-alpha (induced) | PMID 11500362
- S713 phosphorylation: REAEEESsDDD____ | domain W2 | function: molecular association, regulation | protein binding: eIF2-alpha (induced) | PMID 11500362

Protein: Eif2b5 (eukaryotic translation initiation factor 2B subunit epsilon)
Protein type: Translation; Translation initiation
UniProt: Q64350
